Reactions and enzymes of one metabolic pathway
1. 2 L-glutamate + oxidized ferredoxin = L-glutamine + 2-oxoglutarate + reduced ferredoxin + 2 H+
   enzyme: glutamate synthase (ferredoxin) (EC 1.4.7.1) [Arabidopsis thaliana GLU1, GLU2]
   note: two-step reaction (see R00256+R10086); natural substrates, generic, protein
   ids: KEGG R00021; MetaCyc GLUTAMATE-SYNTHASE-FERREDOXIN-RXN; BRENDA BR36886
2. ATP + L-glutamate + NH3 = ADP + phosphate + L-glutamine
   enzyme: glutamine synthetase (EC 6.3.1.2) [Homo sapiens GLUL; Mus musculus Glul; Saccharomyces cerevisiae S288C GLN1; Escherichia coli K-12 glnA; Arabidopsis thaliana GLN1-1, GLN1-2, GLN1-3, GLN1-4, GLN1-5, GLN2; Bacillus subtilis subsp. subtilis str. 168 glnA]
   note: natural substrates
   ids: KEGG R00253; MetaCyc GLUTAMINESYN-RXN; SABIO-RK 760; BRENDA BR6443
Gene names in square brackets are Swiss-Prot proteins with that EC number.

Pathway: ammonia assimilation cycle II (MetaCyc pathway; reactions matched in BKMS-react)